# C-C chemokine receptor type 2 (gene CCR2, UniProt P41597, HMDBP07575, locus 3p21.31); also called C-C CKR-2, CC-CKR-2, CCR-2, CCR2, CD192 antigen, MCP-1-R, Monocyte chemoattractant protein 1 receptor

Organism: Homo sapiens
Location: Cell membrane; Multi-pass membrane protein
General function: Involved in G-protein coupled receptor protein signaling pathway
Specific function: Receptor for the MCP-1, MCP-3 and MCP-4 chemokines. Transduces a signal by increasing the intracellular calcium ions level. Alternative coreceptor with CD4 for HIV-1 infection
Domains: 7tm_1 (PF00001)

## Associated metabolites
Calcium

## Gene Ontology
Component: cell part; membrane part; intrinsic to membrane; integral to membrane
Function: molecular transducer activity; signal transducer activity; receptor activity; peptide receptor activity; peptide receptor activity, g-protein coupled; g-protein chemoattractant receptor activity; chemokine receptor activity; c-c chemokine receptor activity
Process: signaling; signaling pathway; cell surface receptor linked signaling pathway; g-protein coupled receptor protein signaling pathway

## References
PMID 15489334, PMID 16641997, PMID 9501202, PMID 8146186, PMID 8048929, PMID 8995400, PMID 9789057, PMID 11046064, PMID 9252328, PMID 9662369